Organism: Bifidobacterium longum subsp. infantis ATCC 15697
Source: RegPrecise 3
Regulator type: Transcription factor
Regulation mode: repressor
Size: 6 genes in 2 operons
Method: comparative genomics reconstruction; positions are relative to the first gene's start codon

Regulated operons:
- nrdH-nrdI-nrdE-nrdF. Sites: TCACTATATCTAGGTT at -123 (score 4.1); CCACTACATATAGTGC at -91 (score 5.2). Genes: nrdH (Blon_2480): Glutaredoxin-like protein NrdH, required for reduction of Ribonucleotide reductase class Ib; nrdI (Blon_2479): Ribonucleotide reduction protein NrdI; nrdE (Blon_2478): Ribonucleotide reductase of class Ib (aerobic), alpha subunit (EC 1.17.4.1); nrdF (Blon_2477): Ribonucleotide reductase of class Ib (aerobic), beta subunit (EC 1.17.4.1).
- nrdD-nrdG. Sites: ACCCTATAAATAGTTC at -174 (score 3.6); GCACTAGATATAGTGG at -142 (score 5.2). Genes: nrdD (Blon_0612): Ribonucleotide reductase of class III (anaerobic), large subunit (EC 1.17.4.2); nrdG (Blon_0613): Ribonucleotide reductase of class III (anaerobic), activating protein (EC 1.97.1.4).

Regulon: NrdR regulon
Biological process: Deoxyribonucleotide biosynthesis
Effector: Deoxyribonucleotides
Regulator family: NrdR
Regulator locus tag: Blon_0844
Regulog: NrdR - Bifidobacteriaceae
